L-serine biosynthesis in Lactiplantibacillus plantarum (strain ATCC BAA-793 / NCIMB 8826 / WCFS1) (Lactobacillus plantarum)

Class: Amino-acid biosynthesis

Sub-pathway: L-serine from 3-phospho-D-glycerate
Step 2 of 3: Phosphoserine aminotransferase, gene serC (lp_0204), UniProt Q88ZU5, EC 2.6.1.52
  O-phospho-L-serine + 2-oxoglutarate = 3-phosphooxypyruvate + L-glutamate [RHEA:14329]
  4-(phosphooxy)-L-threonine + 2-oxoglutarate = (R)-3-hydroxy-2-oxo-4-phosphooxybutanoate + L-glutamate [RHEA:16573]
  Cofactors: pyridoxal 5'-phosphate
  Location: Cytoplasm
  Function: Catalyzes the reversible conversion of 3-phosphohydroxypyruvate to phosphoserine and of 3-hydroxy-2-oxo-4-phosphonooxybutanoate to phosphohydroxythreonine.
  Evidence for the pathway: by sequence model
